MNXR174443: mGK-13

Reaction: a renin-2 heavy chain (MNXM21542) + a renin-2 light chain (MNXM21543) = a renin-2 precursor (MNXM21544)
Not balanced or not checked.
Compounds:
- a renin-2 heavy chain (MNXM21542; metacycM:Renin-2-heavy-chains)
- a renin-2 light chain (MNXM21543; metacycM:Renin-2-light-chains)
- a renin-2 precursor (MNXM21544; metacycM:Renin-2-Precursors)
EC numbers: 3.4.21.119 (kallikrein 13)

The same reaction in each source database:
- ModelSEED rxn18088 (mGK-13; 3.4.21.119-RXN.c; KLK13; PRECE; PRECE-1; kallikrein 13; kallikrein mK13; mK13; mKLK13; prorenin converting enzyme 1; prorenin-converting enzyme; proteinase P): Renin-2-Precursors = Renin-2-heavy-chains + Renin-2-light-chains
